# mitogen-activated protein kinase 8
KEGG ortholog K20538
Symbol: MPK8
EC: 2.7.11.24

[Pathways]
  MAPK signaling pathway - plant (map04016)

[Functional classification]
  KEGG Orthology (KO) > Brite Hierarchies > Protein families: metabolism > Protein kinases
  Enzymes > 2. Transferases > 2.7  Transferring phosphorus-containing groups > 2.7.11  Protein-serine/threonine kinases > 2.7.11.24  mitogen-activated protein kinase
  Protein kinases > Serine/threonine kinases: CMGC group > MAPK family [OT]

[Genes in model organisms]
  Arabidopsis thaliana (thale cress): ATMPK8, MPK9

[Cross-references]
  GO: 0004707

[References]
  Takahashi F et al. Calmodulin-dependent activation of MAP kinase for ROS homeostasis in Arabidopsis. Mol Cell 41:649-60 (2011) PMID:21419340
